A KEGG ortholog group

## Functional classification
KEGG Orthology (KO) > Brite Hierarchies > Protein families: signaling and cellular processes > Exosome
KEGG Orthology (KO) > Brite Hierarchies > RNA family > Non-coding RNAs
Exosome > Exosomal RNA > Exosomal RNA of ovarian cancer cells
Non-coding RNAs > Other eukaryotic RNA > Micro RNA

This ortholog is microRNA 642.
KEGG ortholog K17163
Symbol: MIR642

## Genes in model organisms
Homo sapiens (human): MIR642A

## References
Zaragosi LE et al. Small RNA sequencing reveals miR-642a-3p as a novel adipocyte-specific microRNA and miR-30 as a key regulator of human adipogenesis. Genome Biol 12:R64 (2011) PMID:21767385
